EC 1.5.8.4: dimethylglycine dehydrogenase (BRENDA) (part 2 of 2)
Reaction: N,N-dimethylglycine + electron-transfer flavoprotein + H2O = sarcosine + formaldehyde + reduced electron-transfer flavoprotein

Sun, L.; Sun, J.; Xu, Q.; Li, X.; Zhang, L.; Yang, H. Metabolic responses to intestine regeneration in sea cucumbers Apostichopus japonicus (2017), Comp. Biochem. Physiol. D, 22, 32-38 .
Organisms: Apostichopus japonicus
Function: physiological function (during the process of intestine regeneration, there are significant differences in metabolism between regenerative intestines at 3, 7, and 14 days post evisceration and normal intestines. Genes encoding betaine-aldehyde dehydrogenase, betaine-homocysteine S-methyltransferase 1, and dimethylglycine dehydrogenase are differentially expressed to regulate the levels of betaine and N,N-dimethylglycine during intestine regeneration)
Expression: during the process of intestine regeneration, there are significant differences in metabolism between regenerative intestines at 3, 7, and 14 days post evisceration and normal intestines. Genes encoding betaine-aldehyde dehydrogenase, betaine-homocysteine S-methyltransferase 1, and dimethylglycine dehydrogenase are differentially expressed to regulate the levels of betaine and N,N-dimethylglycine during intestine regeneration
Source tissue: intestine